MNXR105678: Y+LAT2 Utilized transport

Reaction: Na(+) [side 1] + L-methionine [side 2] + L-tryptophan [side 1] = Na(+) [side 2] + L-methionine [side 1] + L-tryptophan [side 2]
Mass and charge balanced. Transport between compartments.
Compounds:
- Na(+) (MNXM27; chebi:29101), Na, charge 1, SMILES [Na+]
- L-methionine (MNXM738804; chebi:57844), C5H11NO2S, charge 0, SMILES CSCC[C@H]([NH3+])C(=O)[O-]
- L-tryptophan (MNXM741553; chebi:57912), C11H12N2O2, charge 0, SMILES [NH3+][C@@H](CC1=CNC2=C1C=CC=C2)C(=O)[O-]

The same reaction in each source database:
- BiGG r1751 (Y+LAT2 Utilized transport): Sodium [cytosol] + L-Tryptophan [cytosol] + L-Methionine [extracellular] = L-Methionine [cytosol] + Sodium [extracellular] + L-Tryptophan [extracellular]
- VMH r1751: Sodium [extracellular] + L-methionine [cytosol] + L-tryptophan [extracellular] => Sodium [cytosol] + L-tryptophan [cytosol] + L-methionine [extracellular]
